ABLIM2
Organism: Homo sapiens
Identifier: Q6H8Q1
Protein name: Actin-binding LIM protein 2

Regulation collected from pathway and interaction resources:
1. Binding partners, no direction known: SREBF2 [SPIKE; PMID 20936779]

Intercellular roles and location: intracellular